Organism: Saccharomyces cerevisiae S288C
Location: Membrane; Multi-pass membrane protein
General function: Involved in transmembrane transport
Specific function: Required for Fe(2+) ion low affinity uptake

Metabolites
Iron(2+)

Gene Ontology
Process: transmembrane transport; establishment of localization; transport

References
PMID 7929320, PMID 9169872, PMID 14562106, PMID 16847258

Protein: Low-affinity Fe(2+) transport protein (FET4, YMR319C, UniProt P40988); also called Low-affinity Fe(II) transport protein